A KEGG ortholog group

Pathways
MAPK signaling pathway (map04010)

Diseases
Split-hand/foot malformation (H00471)
Centronuclear myopathy (H00700)

Functional classification
KEGG Orthology (KO) > Brite Hierarchies > Protein families: metabolism > Protein kinases
Enzymes > 2. Transferases > 2.7  Transferring phosphorus-containing groups > 2.7.11  Protein-serine/threonine kinases > 2.7.11.25  mitogen-activated protein kinase kinase kinase
Protein kinases > Serine/threonine kinases: TKL group > MLK family

The ortholog described above: sterile alpha motif and leucine zipper containing kinase AZK
KEGG ortholog K04424
Symbol: ZAK, MLTK
EC: 2.7.11.25

Genes in model organisms
Homo sapiens (human): MAP3K20
Mus musculus (house mouse): Map3k20
Caenorhabditis elegans (nematode): zak-1
Arabidopsis thaliana (thale cress): AT5G11850
Rattus norvegicus (rat): Map3k20
Danio rerio (zebrafish): map3k20b, map3k20a
Oryza sativa japonica (Japanese rice): 4328754

Cross-references
GO: 0004709

References
Liu TC et al. Cloning and expression of ZAK, a mixed lineage kinase-like protein containing a leucine-zipper and a sterile-alpha motif. Biochem Biophys Res Commun 274:811-6 (2000) doi:10.1006/bbrc.2000.3236
